Ortholog: ubiquinol-cytochrome c reductase core subunit 2
KEGG ortholog K00415
Symbol: QCR2, UQCRC2

Pathways
Oxidative phosphorylation (map00190)
Metabolic pathways (map01100)
Cardiac muscle contraction (map04260)
Thermogenesis (map04714)
Non-alcoholic fatty liver disease (map04932)
Alzheimer disease (map05010)
Parkinson disease (map05012)
Amyotrophic lateral sclerosis (map05014)
Huntington disease (map05016)
Prion disease (map05020)
Pathways of neurodegeneration - multiple diseases (map05022)
Chemical carcinogenesis - reactive oxygen species (map05208)
Diabetic cardiomyopathy (map05415)

Modules
Cytochrome bc1 complex (M00152)

Diseases
Mitochondrial complex III deficiency (H02086)

Functional classification
KEGG Orthology (KO) > Brite Hierarchies > Protein families: metabolism > Peptidases and inhibitors
Peptidases and inhibitors > Metallo peptidases > Family M16: pitrilysin family

Genes in model organisms
Homo sapiens (human): UQCRC2
Mus musculus (house mouse): Uqcrc2
Drosophila melanogaster (fruit fly): UQCR-C2
Caenorhabditis elegans (nematode): ucr-2.2, ucr-2.3, ucr-2.1
Saccharomyces cerevisiae (budding yeast): QCR2
Rattus norvegicus (rat): Uqcrc2
Danio rerio (zebrafish): uqcrc2b, uqcrc2a
Schizosaccharomyces pombe (fission yeast): qcr2

Cross-references
GO: 0008121

References
Hosokawa Y et al. Complementary DNA encoding core protein II of human mitochondrial cytochrome bc1 complex. Substantial diversity in deduced primary structure from its yeast counterpart. J Biol Chem 264:13483-8 (1989) PMID:2547763
